Adenine phosphoribosyltransferase (gene APRT, UniProt P07741, HMDBP00438, locus 16q24); also called APRT

Organism: Homo sapiens
Type: enzyme
EC: 2.4.2.7
Location: Cytoplasm
General function: Involved in adenine phosphoribosyltransferase activity
Specific function: Catalyzes a salvage reaction resulting in the formation of AMP, that is energically less costly than de novo synthesis.
Domains: Pribosyltran (PF00156)

Reactions
reaction R00190 (experimental data)
reaction R01229 (experimental data)
reaction R04378 (experimental data)

Associated metabolites
AICAR; 5-Aminoimidazole-4-carboxamide; Adenosine monophosphate; Guanosine monophosphate; Adenine; Guanine; Propranolol; Pyrophosphate; Phosphoribosyl pyrophosphate; Phosphate; Citric acid (PMID 10592235)

Pathways
Adenine phosphoribosyltransferase deficiency (APRT) (SMP00535); Adenosine Deaminase Deficiency (SMP00144); Adenylosuccinate Lyase Deficiency (SMP00167); AICA-Ribosiduria (SMP00168); AMP biosynthesis via salvage pathway; Azathioprine Action Pathway (SMP00427); Gout or Kelley-Seegmiller Syndrome (SMP00365); Lesch-Nyhan Syndrome (LNS) (SMP00364); Mercaptopurine Action Pathway (SMP00428); Mitochondrial DNA depletion syndrome (SMP00536); Molybdenum Cofactor Deficiency (SMP00203); Myoadenylate deaminase deficiency (SMP00537); Purine metabolism (map00230); Purine metabolism (map00230); Purine Nucleoside Phosphorylase Deficiency (SMP00210); Thioguanine Action Pathway (SMP00430); Xanthine Dehydrogenase Deficiency (Xanthinuria) (SMP00220); Xanthinuria type I (SMP00512); Xanthinuria type II (SMP00513)

Gene Ontology
Biological process: purine nucleobase metabolic process; AMP salvage; purine ribonucleoside salvage; purine-containing compound salvage; adenine salvage; grooming behavior; lactation
Cellular component: cytosol; nucleus
Component: cell part; intracellular part; cytoplasm
Function: catalytic activity; transferase activity; transferase activity, transferring glycosyl groups; transferase activity, transferring pentosyl groups; adenine phosphoribosyltransferase activity
Molecular function: AMP binding; adenine binding; adenine phosphoribosyltransferase activity
Process: metabolic process; nitrogen compound metabolic process; cellular nitrogen compound metabolic process; nucleobase, nucleoside, nucleotide and nucleic acid metabolic process; nucleobase, nucleoside and nucleotide metabolic process; cellular metabolic process; cellular aromatic compound metabolic process; nucleobase metabolic process; purine base metabolic process; purine base biosynthetic process; nucleoside metabolic process; purine base salvage; adenine salvage

References
PMID 15489334, PMID 19608861, PMID 19690332, PMID 19369195, PMID 19413330, PMID 17974005, PMID 12665801, PMID 3684585, PMID 3554238, PMID 3531209, PMID 15196008, PMID 1746557, PMID 7915931, PMID 3680503, PMID 3343350, PMID 1353080, PMID 11243733